DHCR24, 24-dehydrocholesterol reductase (Homo sapiens)

Lipid-related gene in the LIPID MAPS Proteome Database (LMP002230). Gene ID 1718. UniProt Q15392.

Synonyms: DCE; Nbla03646; SELADIN1; seladin-1
Map Location: 1p32.3
EC Number: 1.3.1.72
Summary: This gene encodes a flavin adenine dinucleotide (FAD)-dependent oxidoreductase which catalyzes the reduction of the delta-24 double bond of sterol intermediates during cholesterol biosynthesis. The protein contains a leader sequence that directs it to the endoplasmic reticulum membrane. Missense mutations in this gene have been associated with desmosterolosis. Also, reduced expression of the gene occurs in the temporal cortex of Alzheimer disease patients and overexpression has been observed in adrenal gland cancer cells. [provided by RefSeq, Jul 2008]
Catalytic Activity: 5-alpha-cholest-7-en-3-beta-ol + NADP(+) = 5- alpha-cholesta-7,24-dien-3-beta-ol + NADPH.
Cofactor: Name=FAD; Xref=ChEBI
Disease: Desmosterolosis (DESMOS) [MIM
Function: Catalyzes the reduction of the delta-24 double bond of sterol intermediates. Protects cells from oxidative stress by reducing caspase 3 activity during apoptosis induced by oxidative stress. Also protects against amyloid-beta peptide-induced apoptosis. {ECO
Pathway: Steroid biosynthesis; cholesterol biosynthesis.
Similarity: Belongs to the FAD-binding oxidoreductase/transferase type 4 family.
Similarity: Contains 1 FAD-binding PCMH-type domain.
Subcellular Location: Endoplasmic reticulum membrane; Single-pass membrane protein. Golgi apparatus membrane; Single-pass membrane protein.
Tissue Specificity: Highly expressed in brain and adrenal gland with moderate expression in liver, lung, spleen, prostate and spinal cord. Low expression in heart, uterus and prostate. Undetectable in blood cells. In the brain, strongly expressed in cortical regions, substantia nigra, caudate nucleus, hippocampus, medulla oblongata and pons. In brains affected by Alzheimer disease, expression in the inferior temporal lobe is substantially lower than in the frontal cortex. {ECO
KEGG pathways: Steroid biosynthesis
Reactome pathways: Cholesterol biosynthesis
GO function: UDP-N-acetylmuramate dehydrogenase activity (IEA); delta24(24-1) sterol reductase activity (IMP); delta24-sterol reductase activity (IEA); enzyme binding (IPI); flavin adenine dinucleotide binding (IEA); oxidoreductase activity, acting on the CH-CH group of donors, NAD or NADP as acceptor (IDA); peptide antigen binding (IPI)
GO process: Ras protein signal transduction (IEA); amyloid precursor protein catabolic process (IEA); apoptotic process (NAS); cell cycle arrest (NAS); cholesterol biosynthetic process (ISS); male genitalia development (IEA); membrane organization (IEA); negative regulation of apoptotic process (IDA); negative regulation of cell proliferation (IEA); negative regulation of cysteine-type endopeptidase activity involved in apoptotic process (IDA); oxidation-reduction process (IMP); plasminogen activation (IEA); protein localization (IEA); regulation of neuron death (NAS); response to hormone (IEA); response to oxidative stress (IEP); skin development (ISS); small molecule metabolic process (TAS); tissue development (IMP)
GO component: Golgi apparatus (IEA); cytoskeleton (IEA); cytosol (IEA); endoplasmic reticulum (IDA); endoplasmic reticulum membrane (NAS); integral component of membrane (IEA); membrane (IDA); nucleus (IDA)
Domains: CO dehydrogenase flavoprotein-like, FAD-binding, subdomain 2; FAD linked oxidase, N-terminal; FAD-binding, type 2